Caption: Mechanism of dopamine receptor agonists in enhancing antitumor immune responses. Low-dose D1-like receptor agonist (such as SKF-38393) binds to D1-like receptors, activating the cAMP-PKA-CREB signaling pathway, which enhances the cytotoxicity of NK cells and improves their ability to lyse tumor cells. Meanwhile, low physiological concentration (10 nM) D3R agonist (such as 7-OH-DPAT) and D4R agonist (such as PD168077) reduce the expression of PD-1 on the surface of T cells by inhibiting the transcription of PDCD1 gene, promote T cell proliferation, and enhance the killing activity of T cells against tumor cells
Paper: The neuroimmune axis in breast cancer: from mechanistic insights to clinical applications. Yimao Wu, et al. BMC Med. 2026;24(NA). PMC13276998, F9
Pathway figure: Dopamine receptor agonists in enhancing antitumor immune responses
